Daunorubicin
Rattus norvegicus, Comparative Toxicogenomics Database, MeSH D003630

Daunorubicin results in increased expression of protein:
- Agtr1a, Edn1, Ednra, Ednrb, Icam1, Pparg, Ptgs2, Tgfb1, Vcam1 (PMID 20888384)
- Cyba, Ncf1, Ncf2, Nox4 (PMID 21054405)
- Bax, Casp3, Trpc6 (PMID 37178933)
- Krt19, Krt8, Vim (PMID 2444108)
- Angpt2, Tnf (PMID 16626513)
- Apob, Apoc3 (PMID 7637207)
- Faslg (PMID 16324756)
- Mt1a (PMID 12204545)
- Ryr2 (PMID 26328012)

Daunorubicin results in decreased expression of mRNA:
- Abcb8, Atxn1, Cd34, Cxcr4, Eng, Kit, Kitlg, Myh6, Prom1, Vegfa (PMID 27090888)
- Pfkm, Slc25a4, Uqcrfs1 (PMID 9038198)
- Angpt1 (PMID 16626513)
- Ankrd1 (PMID 9278441)
- Nppb (PMID 17673002)
- Rps6kb1 (PMID 28099878)
- Ryr2 (PMID 10960060)

Daunorubicin results in increased expression of mRNA:
- Myh7, Nppa, Nppb (PMID 26328012)
- Angpt2 (PMID 16626513)
- Cdkn1a (PMID 38290791)
- Cybb (PMID 27090888)
- Mt1a (PMID 12204545)
- Ppara (PMID 23834779)
- Trpc6 (PMID 37178933)

Daunorubicin results in decreased expression of protein:
- Angpt1 (PMID 16626513)
- Bcl2 (PMID 37178933)
- Nphs1 (PMID 20888384)
- Nppb (PMID 17673002)

Daunorubicin results in increased phosphorylation of protein:
- Dnm1l, Mapk1, Mapk3 (PMID 37178933)
- Tp53 (PMID 38290791)

Daunorubicin affects the expression of mRNA:
- Cdkn1b, Rock1 (PMID 20037814)

Daunorubicin results in decreased secretion of protein:
- Serpine1 (PMID 11107162)
- Sod2 (PMID 18194856)

Daunorubicin results in increased activity of protein:
- Nqo1 (PMID 3986001)

Daunorubicin results in increased secretion of protein:
- Tnnt2 (PMID 18194856)

Interactions in context:
- ABCB1 protein affects the transport of Daunorubicin (PMID 12642476)
- Daunorubicin inhibits the reaction [ABCB1 results in increased transport of estradiol-17 beta-glucuronide] (PMID 9794924)
- Telmisartan inhibits the reaction [Daunorubicin results in increased expression of AGTR1A protein] (PMID 20888384)
- TRPC6 protein promotes the reaction [Daunorubicin results in increased expression of BAX protein] (PMID 37178933)
- TRPC6 protein promotes the reaction [Daunorubicin results in decreased expression of BCL2 protein] (PMID 37178933)
- TRPC6 protein promotes the reaction [Daunorubicin results in increased expression of CASP3 protein] (PMID 37178933)
- Dexrazoxane inhibits the reaction [Daunorubicin results in increased expression of CDKN1A mRNA] (PMID 38290791)
- XK 469 inhibits the reaction [Daunorubicin results in increased expression of CDKN1A mRNA] (PMID 38290791)
- fasudil affects the reaction [Daunorubicin affects the expression of CDKN1B mRNA] (PMID 20037814)
- Telmisartan inhibits the reaction [Daunorubicin results in increased expression of CYBA protein] (PMID 21054405)
- TRPC6 protein promotes the reaction [Daunorubicin results in increased phosphorylation of DNM1L protein] (PMID 37178933)
- Telmisartan inhibits the reaction [Daunorubicin results in increased expression of EDN1 protein] (PMID 20888384)
- Telmisartan inhibits the reaction [Daunorubicin results in increased expression of EDNRA protein] (PMID 20888384)
- Telmisartan promotes the reaction [Daunorubicin results in increased expression of EDNRB protein] (PMID 20888384)
- candesartan inhibits the reaction [Daunorubicin results in increased expression of FASLG protein] (PMID 16324756)
- Telmisartan inhibits the reaction [Daunorubicin results in increased expression of ICAM1 protein] (PMID 20888384)
- TRPC6 protein promotes the reaction [Daunorubicin results in increased phosphorylation of MAPK1 protein] (PMID 37178933)
- TRPC6 protein promotes the reaction [Daunorubicin results in increased phosphorylation of MAPK3 protein] (PMID 37178933)
- Zinc promotes the reaction [Daunorubicin results in increased expression of MT1A mRNA] (PMID 12204545)
- Zinc promotes the reaction [Daunorubicin results in increased expression of MT1A protein] (PMID 12204545)
- Telmisartan inhibits the reaction [Daunorubicin results in increased expression of NCF1 protein] (PMID 21054405)
- Telmisartan inhibits the reaction [Daunorubicin results in increased expression of NCF2 protein] (PMID 21054405)
- Telmisartan inhibits the reaction [Daunorubicin results in increased expression of NOX4 protein] (PMID 21054405)
- Telmisartan inhibits the reaction [Daunorubicin results in decreased expression of NPHS1 protein] (PMID 20888384)
- [Enalaprilat co-treated with Daunorubicin] results in increased expression of PPARD mRNA (PMID 23834779)
- Telmisartan promotes the reaction [Daunorubicin results in increased expression of PPARG protein] (PMID 20888384)
- Telmisartan inhibits the reaction [Daunorubicin results in increased expression of PTGS2 protein] (PMID 20888384)
- fasudil affects the reaction [Daunorubicin affects the expression of ROCK1 mRNA] (PMID 20037814)
- Razoxane inhibits the reaction [Daunorubicin results in decreased expression of RYR2 mRNA] (PMID 10960060)
- Nebivolol inhibits the reaction [Daunorubicin results in decreased secretion of SOD2 protein] (PMID 18194856)
- Telmisartan inhibits the reaction [Daunorubicin results in increased expression of TGFB1 protein] (PMID 20888384)
- Nebivolol inhibits the reaction [Daunorubicin results in increased expression of TNNT2 protein] (PMID 18194856)
- Dexrazoxane inhibits the reaction [Daunorubicin results in increased phosphorylation of TP53 protein] (PMID 38290791)
- XK 469 inhibits the reaction [Daunorubicin results in increased phosphorylation of TP53 protein] (PMID 38290791)
- Telmisartan inhibits the reaction [Daunorubicin results in increased expression of VCAM1 protein] (PMID 20888384)

Effects on cell and tissue processes:
- candesartan inhibits the reaction [Daunorubicin results in increased apoptotic process], in Heart (PMID 16324756)
- Daunorubicin results in increased apoptotic process, in Heart (PMID 16324756, 21054405)
- Telmisartan inhibits the reaction [Daunorubicin results in increased apoptotic process], in Heart (PMID 21054405)
- [Daunorubicin results in decreased secretion of SERPINE1 protein] which results in increased cell death, in PC12 Cells (PMID 11107162)
- Daunorubicin results in increased cell death, in Myocytes, Cardiac, Cells (PMID 27046792)
- Daunorubicin results in increased cell death, in Heart Ventricles, Myocytes, Cardiac, Cells, Cultured (PMID 28941780)
- Daunorubicin results in increased cell death, in Myocytes, Cardiac (PMID 38290791)
- Dexrazoxane analog affects the reaction [Daunorubicin results in increased cell death], in Heart Ventricles, Myocytes, Cardiac, Cells, Cultured (PMID 28941780)
- Dexrazoxane inhibits the reaction [Daunorubicin results in increased cell death], in Heart Ventricles, Myocytes, Cardiac (PMID 28941780)
- Dexrazoxane inhibits the reaction [Daunorubicin results in increased cell death], in Myocytes, Cardiac (PMID 38290791)
- salicylaldehyde isonicotinoyl hydrazone inhibits the reaction [Daunorubicin results in increased cell death], in Myocytes, Cardiac, Cells (PMID 27046792)
- XK 469 inhibits the reaction [Daunorubicin results in increased cell death], in Myocytes, Cardiac (PMID 38290791)
- Daunorubicin results in decreased cell population proliferation, in Liver, Cell Line, Tumor (PMID 2758416)
- Daunorubicin affects heart contraction, in Myocytes, Cardiac, Cells, Cultured (PMID 28099878)
- [Daunorubicin co-treated with NADP] results in increased membrane lipid catabolic process, in Liver, Microsomes (PMID 2543512)
- Daunorubicin results in increased membrane lipid catabolic process, in Kidney (PMID 8875677)
- Daunorubicin results in increased membrane lipid catabolic process, in Heart (PMID 9620540)
- Iron affects the reaction [[Daunorubicin co-treated with NADP] results in increased membrane lipid catabolic process], in Liver, Microsomes (PMID 2543512)
- Daunorubicin results in increased negative regulation of mitochondrial membrane potential, in Myocytes, Cardiac, Cell Line (PMID 37178933)
- TRPC6 protein promotes the reaction [Daunorubicin results in increased negative regulation of mitochondrial membrane potential], in Myocytes, Cardiac, Cell Line (PMID 37178933)
- Daunorubicin results in increased negative regulation of oxidative phosphorylation, in Myocytes, Cardiac, Cell Line (PMID 37178933)
- TRPC6 protein promotes the reaction [Daunorubicin results in increased negative regulation of oxidative phosphorylation], in Myocytes, Cardiac, Cell Line (PMID 37178933)
- Daunorubicin results in increased positive regulation of apoptotic process, in Myocytes, Cardiac, Cell Line (PMID 37178933)
- TRPC6 protein promotes the reaction [Daunorubicin results in increased positive regulation of apoptotic process], in Myocytes, Cardiac, Cell Line (PMID 37178933)
- Daunorubicin results in increased positive regulation of cell death, in Myoblasts, Cardiac, Cell Line (PMID 27816693)
- Daunorubicin results in increased positive regulation of cell death, in Myocytes, Cardiac, Cells, Cultured (PMID 27816693)
- Daunorubicin results in increased positive regulation of cell death, in Pituitary Gland, Cell Line, Tumor (PMID 31566444)
- linsidomine affects the reaction [Daunorubicin results in increased positive regulation of cell death], in Myoblasts, Cardiac, Cell Line (PMID 27816693)
- linsidomine affects the reaction [Daunorubicin results in increased positive regulation of cell death], in Myocytes, Cardiac, Cells, Cultured (PMID 27816693)
- Daunorubicin results in increased positive regulation of mitochondrial fission, in Myocytes, Cardiac, Cell Line (PMID 37178933)
- TRPC6 protein promotes the reaction [Daunorubicin results in increased positive regulation of mitochondrial fission], in Myocytes, Cardiac, Cell Line (PMID 37178933)
- Daunorubicin results in decreased positive regulation of mitochondrial membrane potential, in Myoblasts, Cardiac, Cell Line (PMID 27816693)
- linsidomine affects the reaction [Daunorubicin results in decreased positive regulation of mitochondrial membrane potential], in Myoblasts, Cardiac, Cell Line (PMID 27816693)
- candesartan inhibits the reaction [Daunorubicin results in increased regulation of cell size], in Heart, Muscle Cells (PMID 16324756)
- Daunorubicin results in increased regulation of cell size, in Heart, Muscle Cells (PMID 16324756)
- [linsidomine results in decreased abundance of Daunorubicin] which results in decreased response to antineoplastic agent, in Myoblasts, Cardiac, Cell Line (PMID 27816693)
- Daunorubicin results in increased response to oxidative stress, in Heart (PMID 21054405)
- Telmisartan inhibits the reaction [Daunorubicin results in increased response to oxidative stress], in Heart (PMID 21054405)
